Organism: Methylorubrum populi (strain ATCC BAA-705 / NCIMB 13946 / BJ001) (Methylobacterium populi)

Member: Anhydro-N-acetylmuramic acid kinase, gene anmK (Mpop_3172), UniProt B1ZHK6, EC 2.7.1.170
  1,6-anhydro-N-acetyl-beta-muramate + ATP + H2O = N-acetyl-D-muramate 6-phosphate + ADP + H(+) [RHEA:24952]
  Function: Catalyzes the specific phosphorylation of 1,6-anhydro-N-acetylmuramic acid (anhMurNAc) with the simultaneous cleavage of the 1,6-anhydro ring, generating MurNAc-6-P. Is required for the utilization of anhMurNAc either imported from the medium or derived from its own cell wall murein, and thus plays a role in cell wall recycling.
  Evidence for the pathway: by sequence model

Pathway: peptidoglycan recycling (cell wall biogenesis) in Methylorubrum populi (strain ATCC BAA-705 / NCIMB 13946 / BJ001) (Methylobacterium populi).
